# RPP25L
Organism: Homo sapiens
Identifier: Q8N5L8
Protein name: Ribonuclease P protein subunit p25-like protein

Regulation collected from pathway and interaction resources:
Binding partners, no direction known: ARHGEF2 [HINT, HuRI, IntAct; PMID 33961781, 25416956, 31515488, 32296183]; KLHL12 [HuRI, IntAct; PMID 25416956, 32296183]; POP7 [HINT, HuRI, IntAct; PMID 33961781, 25416956, 31515488, 32296183]

Intercellular roles and location: intracellular